Compound: NADP+ (part 1 of 4)
KEGG compound C00006
Also called: NADP; Nicotinamide adenine dinucleotide phosphate; beta-Nicotinamide adenine dinucleotide phosphate; TPN; Triphosphopyridine nucleotide; beta-NADP+

Properties
  Formula: C21H29N7O17P3
  Exact mass: 744.0833
  Mol weight: 744.41

Reactions
  ATP + NAD+ <=> ADP + NADP+ (R00104, EC 2.7.1.23)
  NADPH + 2 Ferricytochrome <=> NADP+ + 2 Ferrocytochrome + H+ (R00106, EC 1.6.2.4)
  NADPH + 2 Ferricytochrome c2 <=> NADP+ + 2 Ferrocytochrome c2 + H+ (R00108, EC 1.6.2.5)
  NADPH + 2 Ferrileghemoglobin <=> NADP+ + 2 Ferroleghemoglobin + H+ (R00109, EC 1.6.2.6)
  NADPH + 2 N(omega)-Hydroxyarginine + 2 Oxygen + H+ <=> NADP+ + 2 Nitric oxide + 2 L-Citrulline + 2 H2O (R00111, EC 1.14.13.39)
  NADPH + NAD+ <=> NADP+ + NADH (R00112, EC 1.6.1.1, 1.6.1.3)
  Hydrogen peroxide + NADPH + H+ <=> NADP+ + 2 H2O (R00113, EC 1.11.1.2)
  2 L-Glutamate + NADP+ <=> L-Glutamine + 2-Oxoglutarate + NADPH + H+ (R00114, EC 1.4.1.13)
  2 Glutathione + NADP+ <=> Glutathione disulfide + NADPH + H+ (R00115, EC 1.8.1.7)
  NADP+ + H2O <=> Orthophosphate + NAD+ (R00118, EC 3.1.3.108, 3.1.3.-)
  NADP+ + Nicotinate <=> Nicotinamide + Nicotinic acid adenine dinucleotide phosphate (R00119, EC 2.4.99.20)
  Formate + NADP+ <=> CO2 + NADPH + H+ (R00134, EC 1.17.1.10)
  alpha-Amino acid + H2O + NADP+ <=> 2-Oxo acid + Ammonia + NADPH + H+ (R00146, EC 1.4.1.1, 1.4.1.10)
  Methylglyoxal + NADP+ + H2O <=> Pyruvate + NADPH + H+ (R00205, EC 1.2.1.49)
  Pyruvate + CoA + NADP+ <=> Acetyl-CoA + CO2 + NADPH + H+ (R00210, EC 1.2.1.51)
  (S)-Malate + NADP+ <=> Pyruvate + CO2 + NADPH + H+ (R00216, EC 1.1.1.40)
  L-Glutamate + NADP+ + H2O <=> 2-Oxoglutarate + Ammonia + NADPH + H+ (R00248, EC 1.4.1.13, 1.4.1.3)
  2,5-Dioxopentanoate + NADP+ + H2O <=> 2-Oxoglutarate + NADPH + H+ (R00264, EC 1.2.1.26, 1.2.1.3)
  2-Oxoglutarate + CoA + NADP+ <=> Succinyl-CoA + CO2 + NADPH + H+ (R00265)
  Isocitrate + NADP+ <=> 2-Oxoglutarate + CO2 + NADPH + H+ (R00267, EC 1.1.1.42)
  Acceptor + NADPH + H+ <=> Reduced acceptor + NADP+ (R00282, EC 1.6.99.1)
  D-Glucose + NADP+ <=> D-Glucono-1,4-lactone + NADPH + H+ (R00301, EC 1.1.1.119)
  (S)-Malate + NADP+ <=> Oxaloacetate + NADPH + H+ (R00343, EC 1.1.1.299, 1.1.1.82)
  Acyl-CoA + NADP+ <=> 2,3-Dehydroacyl-CoA + NADPH + H+ (R00385, EC 1.3.1.8)
  Acyl-CoA + NADP+ <=> cis-2,3-Dehydroacyl-CoA + NADPH + H+ (R00387, EC 1.3.1.37)
  L-Lysine + Oxygen + NADPH + H+ <=> N6-Hydroxy-L-lysine + NADP+ + H2O (R00448, EC 1.14.13.59)
  D-Lysopine + NADP+ + H2O <=> L-Lysine + Pyruvate + NADPH + H+ (R00452, EC 1.5.1.16)
  Glycolate + NADP+ <=> Glyoxylate + NADPH + H+ (R00465, EC 1.1.1.79)
  Glyoxylate + CoA + NADP+ <=> Oxalyl-CoA + NADPH + H+ (R00468, EC 1.2.1.17)
  2 L-Arginine + 4 Oxygen + 3 NADPH + 3 H+ <=> 2 Nitric oxide + 2 L-Citrulline + 3 NADP+ + 4 H2O (R00557, EC 1.14.13.39)
  L-Arginine + Oxygen + NADPH + H+ <=> N(omega)-Hydroxyarginine + NADP+ + H2O (R00558, EC 1.14.13.39)
  Nopaline + NADP+ + H2O <=> L-Arginine + 2-Oxoglutarate + NADPH + H+ (R00563, EC 1.5.1.19)
  Primary alcohol + NADP+ <=> Aldehyde + NADPH + H+ (R00625, EC 1.1.1.2, 1.1.1.71)
  Aldehyde + NADP+ + H2O <=> Carboxylate + NADPH + H+ (R00634, EC 1.2.1.4, 1.2.1.5)
  N5-(L-1-Carboxyethyl)-L-ornithine + NADP+ + H2O <=> L-Ornithine + Pyruvate + NADPH + H+ (R00666, EC 1.5.1.24)
  L-Tryptophan + NADP+ + H2O <=> Indolepyruvate + Ammonia + NADPH + H+ (R00676, EC 1.4.1.19)
  3-Oxopropanoate + CoA + NADP+ <=> Acetyl-CoA + CO2 + NADPH + H+ (R00706, EC 1.2.1.18)
  (S)-1-Pyrroline-5-carboxylate + NADP+ + 2 H2O <=> L-Glutamate + NADPH + H+ (R00708, EC 1.2.1.88)
  Acetaldehyde + NADP+ + H2O <=> Acetate + NADPH + H+ (R00711, EC 1.2.1.4, 1.2.1.5)
  Succinate semialdehyde + NADP+ + H2O <=> Succinate + NADPH + H+ (R00714, EC 1.2.1.16, 1.2.1.79)
  N6-(L-1,3-Dicarboxypropyl)-L-lysine + NADP+ + H2O <=> L-Lysine + 2-Oxoglutarate + NADPH + H+ (R00716, EC 1.5.1.8)
  L-Arogenate + NADP+ <=> L-Tyrosine + CO2 + NADPH + H+ (R00733, EC 1.3.1.78, 1.3.1.79)
  3-Oxopropanoate + CoA + NADP+ <=> Malonyl-CoA + NADPH + H+ (R00740, EC 1.2.1.75)
  Malonyl-CoA + NADPH + H+ <=> 3-Oxopropionyl-CoA + NADP+ + H2O (R00744)
  Ethanol + NADP+ <=> Acetaldehyde + NADPH + H+ (R00746, EC 1.1.1.2, 1.1.1.71)
  Ammonia + 3 NADP+ + 2 H2O <=> Nitrite + 3 NADPH + 3 H+ (R00789, EC 1.7.1.4)
  Nitrite + NADP+ + H2O <=> Nitrate + NADPH + H+ (R00796, EC 1.7.1.2, 1.7.1.3)
  trans-1,2-Dihydrobenzene-1,2-diol + NADP+ <=> Catechol + NADPH + H+ (R00814, EC 1.3.1.20)
  Phenol + Oxygen + NADPH + H+ <=> Catechol + NADP+ + H2O (R00815, EC 1.14.13.7)
  Anthranilate + Oxygen + NADPH + H+ <=> Catechol + Ammonia + CO2 + NADP+ (R00825, EC 1.14.12.1)
  2-Nitrophenol + Oxygen + 2 NADPH + 2 H+ <=> Catechol + Nitrite + 2 NADP+ + H2O (R00828, EC 1.14.13.31)
  Sorbitol 6-phosphate + NADP+ <=> D-Glucose 6-phosphate + NADPH + H+ (R00834, EC 1.1.1.200)
  D-Glucose 6-phosphate + NADP+ <=> D-Glucono-1,5-lactone 6-phosphate + NADPH + H+ (R00835, EC 1.1.1.363, 1.1.1.49)
  sn-Glycerol 3-phosphate + NADP+ <=> Glycerone phosphate + NADPH + H+ (R00844, EC 1.1.1.94)
  sn-Glycerol 3-phosphate + NADP+ <=> D-Glyceraldehyde 3-phosphate + NADPH + H+ (R00845, EC 1.1.1.177)
  Hydrogen sulfide + 3 NADP+ + 3 H2O <=> Sulfite + 3 NADPH + 3 H+ (R00858, EC 1.8.1.2)
  Mannitol + NADP+ <=> D-Fructose + NADPH + H+ (R00870, EC 1.1.1.138)
  D-Fructose + NADP+ <=> 5-Dehydro-D-fructose + NADPH + H+ (R00871, EC 1.1.1.124)
  L-Cysteine + Glutathione + NADP+ <=> S-Glutathionyl-L-cysteine + NADPH (R00900, EC 1.8.1.10, 1.8.1.9)
  Propanoyl-CoA + 6 (S)-Methylmalonyl-CoA + 6 NADPH + 6 H+ <=> 6-Deoxyerythronolide B + 7 CoA + 6 CO2 + H2O + 6 NADP+ (R00918, EC 2.3.1.94)
  Propanoyl-CoA + NADP+ <=> Propenoyl-CoA + NADPH + H+ (R00919, EC 1.3.1.84, 1.3.1.-)
  Tetrahydrofolate + NADP+ <=> Dihydrofolate + NADPH + H+ (R00939, EC 1.5.1.3)
  Tetrahydrofolate + 2 NADP+ <=> Folate + 2 NADPH + 2 H+ (R00940, EC 1.5.1.3)
  10-Formyltetrahydrofolate + NADP+ + H2O <=> Tetrahydrofolate + CO2 + NADPH + H+ (R00941, EC 1.5.1.6)
  5,6-Dihydrouracil + NADP+ <=> Uracil + NADPH + H+ (R00978, EC 1.3.1.2)
  Anthranilate + Oxygen + NADPH + H+ <=> 2,3-Dihydroxybenzoate + Ammonia + NADP+ (R00980, EC 1.14.13.35)
  Glycerol + NADP+ <=> Glycerone + NADPH + H+ (R01039, EC 1.1.1.156)
  Glycerol + NADP+ <=> D-Glyceraldehyde + NADPH + H+ (R01041, EC 1.1.1.2, 1.1.1.21)
  D-Glyceraldehyde 3-phosphate + NADP+ + H2O <=> 3-Phospho-D-glycerate + NADPH + H+ (R01058, EC 1.2.1.9, 1.2.1.90)
  D-Glyceraldehyde 3-phosphate + Orthophosphate + NADP+ <=> 3-Phospho-D-glyceroyl phosphate + NADPH + H+ (R01063, EC 1.2.1.13, 1.2.1.59)
  D-Ribose + NADP+ + H2O <=> D-Ribonate + NADPH + H+ (R01079, EC 1.1.1.115)
  D-Galactose + NADPH + H+ <=> Galactitol + NADP+ (R01095, EC 1.1.1.21)
  D-Galactose + NADP+ <=> D-Galactono-1,5-lactone + NADPH + H+ (R01096, EC 1.1.1.120, 1.1.1.359)
  D-Galactose + NADP+ <=> D-Galactono-1,4-lactone + NADPH + H+ (R01097, EC 1.1.1.120, 1.1.1.376)
  IMP + Ammonia + NADP+ <=> GMP + NADPH + H+ (R01134, EC 1.7.1.7)
  Methane + Oxygen + NADPH + H+ <=> Methanol + NADP+ + H2O (R01143, EC 1.14.13.25)
  Butanal + CoA + NADP+ <=> Butanoyl-CoA + NADPH + H+ (R01173, EC 1.2.1.57)
  2 Reduced ferredoxin + NADP+ + H+ <=> 2 Oxidized ferredoxin + NADPH (R01195, EC 1.18.1.2)
  L-Valine + NADP+ + H2O <=> 3-Methyl-2-oxobutanoic acid + Ammonia + NADPH + H+ (R01212, EC 1.4.1.8)
  5,10-Methylenetetrahydrofolate + NADP+ <=> 5,10-Methenyltetrahydrofolate + NADPH (R01220, EC 1.5.1.5)
  5-Methyltetrahydrofolate + NADP+ <=> 5,10-Methylenetetrahydrofolate + NADPH + H+ (R01224, EC 1.5.1.20, 1.5.1.53)
  L-Proline + NADP+ <=> 1-Pyrroline-2-carboxylate + NADPH + H+ (R01249, EC 1.5.1.1, 1.5.1.21)
  L-Proline + NADP+ <=> (S)-1-Pyrroline-5-carboxylate + NADPH + H+ (R01251, EC 1.5.1.2)
  L-Amino acid + Oxygen + NADPH <=> N-Hydroxy-amino acid + NADP+ + H2O (R01260, EC 1.14.13.-)
  Palmitoyl-CoA + NADP+ <=> trans-Hexadec-2-enoyl-CoA + NADPH + H+ (R01278, EC 1.3.1.38, 1.3.1.8)
  4-Hydroxybenzaldehyde + NADP+ + H2O <=> 4-Hydroxybenzoate + NADPH + H+ (R01294, EC 1.2.1.7, 1.2.1.96)
  4-Hydroxybenzoate + Oxygen + NADPH + H+ <=> 3,4-Dihydroxybenzoate + NADP+ + H2O (R01298, EC 1.14.13.2, 1.14.13.33)
  4-Hydroxybenzoate + Oxygen + NADPH + H+ <=> Hydroquinone + CO2 + NADP+ + H2O (R01299, EC 1.14.13.64)
  2-Oxoaldehyde + NADP+ + H2O <=> 2-Oxo acid + NADPH + H+ (R01338, EC 1.2.1.49)
  Phenyllactate + NADP+ <=> Phenylpyruvate + NADPH + H+ (R01371, EC 1.1.1.237)
  D-Glycerate + NADP+ <=> Hydroxypyruvate + NADPH + H+ (R01392, EC 1.1.1.79, 1.1.1.81)
  Acyl-[acyl-carrier protein] + NADP+ <=> trans-2,3-Dehydroacyl-[acyl-carrier protein] + NADPH + H+ (R01404, EC 1.3.1.10, 1.3.1.104)
  (R)-5,6-Dihydrothymine + NADP+ <=> Thymine + NADPH + H+ (R01415, EC 1.3.1.2)
  Benzaldehyde + NADP+ + H2O <=> Benzoate + NADPH + H+ (R01420, EC 1.2.1.7)
  D-Xylose + NADP+ <=> D-Xylonolactone + NADPH + H+ (R01430, EC 1.1.1.179)
  Xylitol + NADP+ <=> D-Xylose + NADPH + H+ (R01431, EC 1.1.1.21, 1.1.1.307)
  Cholesterol + Oxygen + NADPH + H+ <=> Cholesterol-5alpha,6alpha-epoxide + NADP+ + H2O (R01452, EC 1.14.13.-)
  Cholesterol + Oxygen + NADPH + H+ <=> Cholesterol-5beta,6beta-epoxide + NADP+ + H2O (R01453, EC 1.14.13.-)
  Cholesterol + NADP+ <=> 7-Dehydrocholesterol + NADPH + H+ (R01456, EC 1.3.1.21)
  Cholesterol + NADP+ <=> Desmosterol + H+ + NADPH (R01457, EC 1.3.1.72)
  L-Gulonate + NADP+ <=> D-Glucuronate + NADPH + H+ (R01481, EC 1.1.1.19, 1.1.1.2)
  Aromatic primary alcohol + NADP+ <=> Aromatic aldehyde + NADPH + H+ (R01488, EC 1.1.1.91)
  Aromatic aldehyde + AMP + Diphosphate + NADP+ <=> Aromatic acid + NADPH + ATP + H+ (R01490, EC 1.2.1.30)
  beta-D-Glucose + NADP+ <=> D-Glucono-1,5-lactone + NADPH + H+ (R01521, EC 1.1.1.47)
  D-Ribitol 5-phosphate + NADP+ <=> D-Ribulose 5-phosphate + NADPH + H+ (R01525, EC 1.1.1.137, 1.1.1.405)
  6-Phospho-D-gluconate + NADP+ <=> D-Ribulose 5-phosphate + CO2 + NADPH + H+ (R01528, EC 1.1.1.351, 1.1.1.44)
  2-Dehydro-3-deoxy-D-gluconate + NADP+ <=> (4S,5S)-4,5-Dihydroxy-2,6-dioxohexanoate + NADPH + H+ (R01543, EC 1.1.1.126)
  Acetone + NADPH + H+ <=> Propan-2-ol + NADP+ (R01550, EC 1.1.1.80)
  D-Arabinose + NADP+ <=> D-Arabinono-1,4-lactone + NADPH + H+ (R01575, EC 1.1.1.117, 1.1.1.427)
  N-Methyl-L-alanine + H2O + NADP+ <=> Pyruvate + Methylamine + NADPH + H+ (R01584, EC 1.4.1.17)
  3-Oxopropanoate + NADP+ + H2O <=> Malonate + NADPH + H+ (R01607, EC 1.2.1.15)
  4-Hydroxycinnamyl aldehyde + CoA + NADP+ <=> p-Coumaroyl-CoA + NADPH + H+ (R01615, EC 1.2.1.44)
  3-Hydroxybenzoate + Oxygen + NADPH + H+ <=> 3,4-Dihydroxybenzoate + NADP+ + H2O (R01628, EC 1.14.13.23)
  3,4-Dihydroxybenzoate + Oxygen + NADPH + H+ <=> Benzene-1,2,4-triol + CO2 + NADP+ + H2O (R01630, EC 1.14.13.64, 1.13.11.-)
  L-Sorbose + NADP+ <=> 5-Dehydro-D-fructose + NADPH + H+ (R01694, EC 1.1.1.123)
  Pyridoxine + NADP+ <=> Pyridoxal + NADPH + H+ (R01708, EC 1.1.1.65)
  Nicotinate + NADP+ + H2O <=> 6-Hydroxynicotinate + NADPH + H+ (R01720, EC 1.17.1.5)
  Prephenate + NADP+ <=> 3-(4-Hydroxyphenyl)pyruvate + CO2 + NADPH + H+ (R01730, EC 1.3.1.13)
  D-Gluconic acid + NADP+ <=> 2-Keto-D-gluconic acid + NADPH + H+ (R01739, EC 1.1.1.215)
  D-Gluconic acid + NADP+ <=> 5-Dehydro-D-gluconate + NADPH + H+ (R01740, EC 1.1.1.69)
  D-Glycerate + NADP+ <=> 2-Hydroxy-3-oxopropanoate + NADPH + H+ (R01747, EC 1.1.1.60)
  D-Glycerate + NADP+ + CO2 <=> 2-Hydroxy-3-oxosuccinate + NADPH + H+ (R01750, EC 1.1.1.92)
  L-Arabitol + NADP+ <=> L-Arabinose + NADPH + H+ (R01759, EC 1.1.1.21, 1.1.1.-)
  L-Homoserine + NADP+ <=> L-Aspartate 4-semialdehyde + NADPH + H+ (R01775, EC 1.1.1.3)
  (3R)-3-Hydroxyacyl-CoA + NADP+ <=> 3-Oxoacyl-CoA + NADPH + H+ (R01779, EC 1.1.1.36)
  D-Sorbitol + NADP+ <=> alpha-D-Glucose + NADPH + H+ (R01787, EC 1.1.1.21)
  Dihydrobiopterin + NADPH + H+ <=> Tetrahydrobiopterin + NADP+ (R01794, EC 1.5.1.34)
  Tetrahydrobiopterin + 2 NADP+ <=> Biopterin + 2 NADPH + 2 H+ (R01812, EC 1.5.1.33)
  Tetrahydrobiopterin + NADP+ <=> 6-Lactoyl-5,6,7,8-tetrahydropterin + NADPH + H+ (R01813, EC 1.1.1.153)
  D-Mannitol 1-phosphate + NADP+ <=> D-Mannose 6-phosphate + NADPH + H+ (R01817, EC 1.1.1.224)
  5beta-Androstane-3,17-dione + NADP+ <=> H+ + NADPH + Androstenedione (R01835, EC 1.3.1.3)
  Testosterone + NADP+ <=> Androstenedione + NADPH + H+ (R01838, EC 1.1.1.51, 1.1.1.64)
  (S)-Dihydroorotate + NADP+ <=> Orotate + NADPH + H+ (R01866, EC 1.3.1.15)
  Isocitrate + NADP+ <=> Oxalosuccinate + NADPH + H+ (R01899, EC 1.1.1.42)
  Xylitol + NADP+ <=> L-Xylulose + NADPH + H+ (R01904, EC 1.1.1.10)
  2-Oxoadipate + Ammonia + NADP+ <=> 2-Aminomuconate + NADPH + H+ + H2O (R01938, EC 1.5.1.-)
  Caffeic aldehyde + CoA + NADP+ <=> Caffeoyl-CoA + NADPH + H+ (R01941, EC 1.2.1.44)
  L-Kynurenine + Oxygen + NADPH + H+ <=> 3-Hydroxy-L-kynurenine + NADP+ + H2O (R01960, EC 1.14.13.9)
  (S)-3-Hydroxybutanoyl-CoA + NADP+ <=> Acetoacetyl-CoA + NADPH + H+ (R01976, EC 1.1.1.157)
  (R)-3-Hydroxybutanoyl-CoA + NADP+ <=> Acetoacetyl-CoA + NADPH + H+ (R01977, EC 1.1.1.36)
  4-Aminobutyraldehyde + NADP+ + H2O <=> 4-Aminobutanoate + NADPH + H+ (R01986, EC 1.2.1.3)
  2 Reduced rubredoxin + NADP+ + H+ <=> 2 Oxidized rubredoxin + NADPH (R02002, EC 1.18.1.4)
  Thioredoxin + NADP+ <=> Thioredoxin disulfide + NADPH + H+ (R02016, EC 1.8.1.9)
  6-Phospho-D-gluconate + NADP+ <=> 6-Phospho-2-dehydro-D-gluconate + NADPH + H+ (R02034, EC 1.1.1.43)
  Geranylgeranyl diphosphate + 3 H+ + 3 NADPH <=> Phytyl diphosphate + 3 NADP+ (R02063, EC 1.3.1.83)
  (R)-Mevalonate + CoA + 2 NADP+ <=> (S)-3-Hydroxy-3-methylglutaryl-CoA + 2 NADPH + 2 H+ (R02082, EC 1.1.1.34)
  (-)-Menthol + NADP+ <=> (-)-Menthone + NADPH + H+ (R02177, EC 1.1.1.207)
  (-)-Menthol + Oxygen + NADPH + H+ <=> p-Menthane-3,8-diol + NADP+ + H2O (R02178, EC 1.14.13.46)
  Coniferyl aldehyde + CoA + NADP+ <=> Feruloyl-CoA + NADPH + H+ (R02193, EC 1.2.1.44)
  L-Pipecolate + NADP+ <=> Delta1-Piperideine-2-carboxylate + NADPH + H+ (R02203, EC 1.5.1.1, 1.5.1.21)
  5alpha-Pregnane-3,20-dione + NADP+ <=> Progesterone + NADPH + H+ (R02208, EC 1.3.1.22)
  20alpha-Hydroxy-4-pregnen-3-one + NADP+ <=> Progesterone + NADPH + H+ (R02209, EC 1.1.1.149)
  Progesterone + Oxygen + NADPH + H+ <=> Testosterone acetate + NADP+ + H2O (R02210, EC 1.14.13.54)
  Progesterone + NADPH + H+ <=> 5beta-Pregnane-3,20-dione + NADP+ (R02219, EC 1.3.1.3, 1.3.99.6)
  Sinapoyl aldehyde + CoA + NADP+ <=> Sinapoyl-CoA + NADPH + H+ (R02220, EC 1.2.1.44)
  Stearoyl-CoA + Malonyl-CoA + 2 NADPH + 2 H+ <=> Eicosanoyl-CoA + CO2 + 2 NADP+ + CoA + H2O (R02224)
  Cyclohexanone + Oxygen + NADPH + H+ <=> epsilon-Caprolactone + NADP+ + H2O (R02231, EC 1.14.13.22)
  Dihydrofolate + NADP+ <=> Folate + NADPH + H+ (R02236, EC 1.5.1.3)
  (R)-Mevalonate + NADP+ <=> Mevaldate + NADPH + H+ (R02247, EC 1.1.1.2)
  trans-Cinnamate + Oxygen + NADPH + H+ <=> trans-2-Hydroxycinnamate + NADP+ + H2O (R02254, EC 1.14.13.14)
  Propane-1,2-diol + NADP+ <=> (S)-Lactaldehyde + NADPH + H+ (R02259, EC 1.1.1.55)
  (S)-Lactaldehyde + NADP+ <=> Methylglyoxal + NADPH + H+ (R02260, EC 1.1.1.283, 1.2.1.49)
  Prostaglandin H2 + NADPH + H+ <=> Prostaglandin F2alpha + NADP+ (R02264, EC 1.1.1.-)
  L-Aspartate 4-semialdehyde + Orthophosphate + NADP+ <=> 4-Phospho-L-aspartate + NADPH + H+ (R02291, EC 1.2.1.11)
  N6-(L-1,3-Dicarboxypropyl)-L-lysine + NADP+ + H2O <=> L-Glutamate + L-2-Aminoadipate 6-semialdehyde + NADPH + H+ (R02315, EC 1.5.1.10)
  Indole + Oxygen + NADPH + H+ <=> Indoxyl + H2O + NADP+ (R02339, EC 1.14.16.-)
  Estradiol-17alpha + NADP+ <=> Estrone + NADPH + H+ (R02349, EC 1.1.1.148)
  Estradiol-17beta + NADP+ <=> Estrone + NADPH + H+ (R02353, EC 1.1.1.51, 1.1.1.62)
  Estrone + H+ + Oxygen + NADPH <=> 2-Hydroxyestrone + NADP+ + H2O (R02355, EC 1.14.14.1)
  Estrone + H+ + Oxygen + NADPH <=> 16alpha-Hydroxyestrone + NADP+ + H2O (R02356, EC 1.14.14.1, 1.14.14.-)
  2 Quinone + NADPH + H+ <=> 2 Semiquinone + NADP+ (R02364, EC 1.6.5.5)
  Bilirubin + NADP+ <=> Biliverdin + NADPH + H+ (R02393, EC 1.3.1.24)
  Shikimate + NADP+ <=> 3-Dehydroshikimate + NADPH + H+ (R02413, EC 1.1.1.25, 1.1.1.282)
  Questin hydroquinone + NADP+ <=> Questin + NADPH + H+ (R02417, EC 1.1.1.443)
  Benzoyl-CoA + Oxygen + NADPH + H+ <=> 3-Hydroxybenzoyl-CoA + NADP+ + H2O (R02449, EC 1.14.13.58)
  D-Mannonate + NADP+ <=> D-Mannuronate + NADPH + H+ (R02456, EC 1.1.1.131)
  Hexadecanal + NADP+ <=> Hexadecenal + NADPH + H+ (R02463, EC 1.3.1.27)
  (R)-Pantoate + NADP+ <=> 2-Dehydropantoate + NADPH + H+ (R02472, EC 1.1.1.169)
  Androsterone + NADP+ <=> 5alpha-Androstane-3,17-dione + NADPH + H+ (R02477, EC 1.1.1.209, 1.1.1.213)
  Dihydrotestosterone + NADP+ <=> Testosterone + NADPH + H+ (R02497, EC 1.3.1.22)
  5beta-Dihydrotestosterone + NADP+ <=> Testosterone + NADPH + H+ (R02498, EC 1.3.1.3)
  Cinnamaldehyde + CoA + NADP+ <=> Cinnamoyl-CoA + NADPH + H+ (R02506, EC 1.2.1.44)
  4-Hydroxyphenylacetate + Oxygen + NADPH + H+ <=> Homogentisate + NADP+ + H2O (R02516, EC 1.14.13.18)
  3-Hydroxyphenylacetate + Oxygen + NADPH + H+ <=> Homogentisate + NADP+ + H2O (R02517, EC 1.14.13.63)
  Homogentisate + Oxygen + NADPH <=> Gentisate aldehyde + CO2 + NADP+ + H+ + H2O (R02518, EC 4.1.1.-)
  Methylglyoxal + NADPH + H+ <=> Hydroxyacetone + NADP+ (R02528, EC 1.1.1.-)
  Phenylacetaldehyde + NADP+ + H2O <=> Phenylacetic acid + NADPH + H+ (R02537, EC 1.2.1.5)
  (+)-Neomenthol + NADP+ <=> (-)-Menthone + NADPH + H+ (R02548, EC 1.1.1.208)
  Cyclopentanone + Oxygen + NADPH + H+ <=> 5-Valerolactone + NADP+ + H2O (R02554, EC 1.14.13.16)
  4-Aminobenzoate + Oxygen + NADPH + H+ <=> 4-Hydroxyaniline + CO2 + NADP+ + H2O (R02562, EC 1.14.13.27)
  Betaine aldehyde + NADP+ + H2O <=> Betaine + NADPH + 2 H+ (R02566, EC 1.2.1.8)
  Propane-1,2-diol + NADP+ <=> Lactaldehyde + NADPH + H+ (R02577, EC 1.1.1.21)
  Prostaglandin F2alpha + NADP+ <=> Prostaglandin E2 + NADPH + H+ (R02581, EC 1.1.1.184, 1.1.1.189)
  Coniferyl alcohol + NADP+ <=> Coniferyl aldehyde + NADPH + H+ (R02593, EC 1.1.1.194, 1.1.1.195)
  Sulfoacetaldehyde + NADPH + H+ <=> 2-Hydroxyethanesulfonate + NADP+ (R02600, EC 1.1.1.313)
  5beta-Cholestan-3-one + NADP+ <=> Cholest-4-en-3-one + NADPH + H+ (R02609, EC 1.3.1.3)
  5alpha-Cholestan-3-one + NADP+ <=> Cholest-4-en-3-one + NADPH + H+ (R02610, EC 1.3.1.22)
  Long-chain aldehyde + CoA + NADP+ <=> Long-chain acyl-CoA + NADPH + H+ (R02620, EC 1.2.1.50, 1.2.1.-)
  3-Dehydro-L-gulonate + NADP+ <=> (4R,5S)-4,5,6-Trihydroxy-2,3-dioxohexanoate + NADPH + H+ (R02639, EC 1.1.1.130)
  Indole-3-ethanol + NADP+ <=> Indole-3-acetaldehyde + NADPH + H+ (R02680, EC 1.1.1.191)
  Prostaglandin F2alpha + NADP+ <=> Prostaglandin D2 + NADPH + H+ (R02684, EC 1.1.1.188)
  4-Hydroxyphenylacetaldehyde + NADP+ + H2O <=> 4-Hydroxyphenylacetate + NADPH + H+ (R02697, EC 1.2.1.5)
  beta-D-Glucose 6-phosphate + NADP+ <=> D-Glucono-1,5-lactone 6-phosphate + NADPH + H+ (R02736, EC 1.1.1.363, 1.1.1.49)
  2 gamma-L-Glutamyl-L-cysteine + NADP+ <=> Bis-gamma-glutamylcystine + NADPH + H+ (R02742, EC 1.8.1.13)
  meso-2,6-Diaminoheptanedioate + NADP+ + H2O <=> L-2-Amino-6-oxoheptanedioate + Ammonia + NADPH + H+ (R02755, EC 1.4.1.16)
  1-Acyl-sn-glycerol 3-phosphate + NADP+ <=> Acylglycerone phosphate + NADPH + H+ (R02756, EC 1.1.1.101)
  (3R)-3-Hydroxyacyl-[acyl-carrier protein] + NADP+ <=> 3-Oxoacyl-[acyl-carrier protein] + NADPH + H+ (R02767, EC 1.1.1.100, 1.1.1.-)
  dTDP-6-deoxy-beta-L-talose + NADP+ <=> dTDP-4-dehydro-beta-L-rhamnose + NADPH + H+ (R02776, EC 1.1.1.134, 1.1.1.344)
  dTDP-L-rhamnose + NADP+ <=> dTDP-4-dehydro-beta-L-rhamnose + NADPH + H+ (R02777, EC 1.1.1.133)
  Cholic acid + NADP+ <=> 3alpha,7alpha-Dihydroxy-12-oxo-5beta-cholanate + NADPH + H+ (R02793, EC 1.1.1.176)
  11-epi-Prostaglandin F2alpha + NADP+ <=> Prostaglandin D2 + H+ + NADPH (R02799, EC 1.1.1.188)
  Prostaglandin D2 + NADP+ <=> (5Z,13E)-9alpha-Hydroxy-11,15-dioxoprosta-5,13-dienoate + NADPH + H+ (R02800, EC 1.1.1.196)
  Hg + NADP+ + H+ <=> Mercury(2+) + NADPH (R02807, EC 1.16.1.1)
  Alditol + NADP+ <=> Aldose + NADPH + H+ (R02820, EC 1.1.1.21)
  Tropine + NADP+ <=> Tropinone + NADPH + H+ (R02832, EC 1.1.1.206)
  Cortisol + NADP+ <=> Cortisone + NADPH + H+ (R02836, EC 1.1.1.146)
  Dihydrocortisol + NADP+ <=> Cortisol + NADPH + H+ (R02841, EC 1.3.1.3)
  (R)-Acetoin + NADP+ <=> Diacetyl + NADPH + H+ (R02856)
  Presqualene diphosphate + NADPH + H+ <=> Diphosphate + Squalene + NADP+ (R02872, EC 1.3.1.96, 2.5.1.21)
  4,5alpha-Dihydrocortisone + NADP+ <=> Cortisone + NADPH + H+ (R02892, EC 1.3.1.22)
  17alpha,21-Dihydroxy-5beta-pregnane-3,11,20-trione + NADP+ <=> Cortisone + NADPH + H+ (R02893, EC 1.3.1.3)
  Scytalone + NADP+ <=> 1,3,6,8-Naphthalenetetrol + NADPH + H+ (R02906, EC 1.1.1.252)
  Medicarpin + NADP+ + H2O <=> (-)-Vestitone + NADPH + H+ (R02915)
  (S)-Ureidoglycolate + NADP+ <=> Oxalureate + NADPH + H+ (R02936, EC 1.1.1.154)
  Dihydrobiochanin A + NADP+ <=> Biochanin A + NADPH + H+ (R02954, EC 1.3.1.46)
  7,8-Dihydrobiopterin + NADP+ <=> Sepiapterin + NADPH + H+ (R02975, EC 1.1.1.153, 1.1.1.184)
  Sphinganine + NADP+ <=> 3-Dehydrosphinganine + NADPH + H+ (R02978, EC 1.1.1.102)
  dTDP-glucose + 2 NADP+ + H2O <=> dTDP-D-glucuronate + 2 NADPH + 2 H+ (R02983, EC 1.1.1.-)
  3-Oxoadipate + NADP+ <=> 2-Maleylacetate + NADPH + H+ (R02989, EC 1.3.1.32)
  6-Oxocineole + Oxygen + NADPH + H+ <=> 1,6,6-Trimethyl-2,7-dioxabicyclo[3.2.2]nonan-3-one + NADP+ + H2O (R02995, EC 1.14.13.51)
  Cyanide ion + Cob(I)alamin + NADP+ <=> Cyanocobalamin + NADPH (R02999, EC 1.16.1.6)
  Pregnan-21-al + NADPH + H+ <=> Pregnan-21-ol + NADP+ (R03044, EC 1.1.1.151)
  2-Acetolactate + NADPH + H+ <=> 2,3-Dihydroxy-3-methylbutanoate + NADP+ (R03051, EC 1.1.1.86)
  Cinnamaldehyde + NADPH + H+ <=> Cinnamyl alcohol + NADP+ (R03054, EC 1.1.1.195)
  Estradiol-17beta + H+ + Oxygen + NADPH <=> Estriol + NADP+ + H2O (R03089, EC 1.14.14.1)
  Estradiol-17beta + H+ + Oxygen + NADPH <=> 2-Hydroxyestradiol + NADP+ + H2O (R03090, EC 1.14.14.1)
  L-2-Aminoadipate 6-semialdehyde + NADP+ + H2O <=> L-2-Aminoadipate + NADPH + H+ (R03103, EC 1.2.1.31)
  (-)-trans-Carveol + NADP+ <=> (-)-Carvone + NADPH + H+ (R03114, EC 1.1.1.243)
  cis-3,4-Leucopelargonidin + NADP+ <=> Dihydrokaempferol + NADPH + H+ (R03123, EC 1.1.1.219)
  (R)-Pantolactone + NADP+ <=> Dihydro-4,4-dimethyl-2,3-furandione + NADPH + H+ (R03155, EC 1.1.1.168, 1.1.1.214)
  L-Gulono-1,4-lactone + NADP+ <=> D-Glucuronolactone + NADPH + H+ (R03183, EC 1.1.1.20)
  UDP-N-acetylmuramate + NADP+ <=> UDP-N-acetyl-3-(1-carboxyvinyl)-D-glucosamine + NADPH + H+ (R03192, EC 1.3.1.98)
  11beta-Hydroxysteroid + NADP+ <=> 11-Oxosteroid + NADPH + H+ (R03203, EC 1.1.1.146)
  16alpha-Hydroxysteroid + NADP+ <=> 16-Oxosteroid + NADPH + H+ (R03227, EC 1.1.1.147)
  Sorbitol 6-phosphate + NADP+ <=> Sorbose 1-phosphate + NADPH + H+ (R03234, EC 1.1.1.-)
  (2E,6E)-Farnesol + NADP+ <=> 2-trans,6-trans-Farnesal + NADPH + H+ (R03264, EC 1.1.1.216)
  2-Hydroxycyclohexan-1-one + Oxygen + NADPH + H+ <=> 6-Hydroxyhexan-6-olide + NADP+ + H2O (R03281, EC 1.14.13.66)
  Hydroxyproline + NADP+ <=> L-1-Pyrroline-3-hydroxy-5-carboxylate + NADPH + H+ (R03293, EC 1.5.1.2)
  3,4-Dihydroxyphenylacetaldehyde + NADP+ + H2O <=> 3,4-Dihydroxyphenylacetate + NADPH + H+ (R03302, EC 1.2.1.5)
  L-Glutamate 5-semialdehyde + Orthophosphate + NADP+ <=> L-Glutamyl 5-phosphate + NADPH + H+ (R03313, EC 1.2.1.41)
  Vermelone + NADP+ <=> 1,3,8-Naphthalenertriol + NADPH + H+ (R03322, EC 1.1.1.252)
  17alpha,20alpha-Dihydroxypregn-4-en-3-one + NADP+ <=> 17alpha-Hydroxyprogesterone + NADPH + H+ (R03325, EC 1.1.1.149)
  (R)-3-(4-Hydroxyphenyl)lactate + NADP+ <=> 3-(4-Hydroxyphenyl)pyruvate + NADPH + H+ (R03339, EC 1.1.1.237)
  N,N-Dimethylaniline + Oxygen + NADPH + H+ <=> N,N-Dimethylaniline N-oxide + NADP+ + H2O (R03344, EC 1.14.13.8)
  1-Palmitoylglycerol 3-phosphate + NADP+ <=> Palmitoylglycerone phosphate + NADPH + H+ (R03357, EC 1.1.1.101)
  3-Hydroxy-2-methylpyridine-5-carboxylate + Oxygen + NADPH + H+ <=> 2-(Acetamidomethylene)succinate + NADP+ (R03386, EC 1.14.13.242)
  5,6,7,8-Tetrahydromethanopterin + NADP+ <=> 7,8-Dihydromethanopterin + H+ + NADPH (R03388, EC 1.5.1.47)
  CDP-4-dehydro-3,6-dideoxy-D-glucose + NADP+ + H2O <=> CDP-4-dehydro-6-deoxy-D-glucose + NADPH + H+ (R03392, EC 1.17.1.1)
  GDP-6-deoxy-D-talose + NADP+ <=> GDP-4-dehydro-6-deoxy-D-mannose + NADPH + H+ (R03398, EC 1.1.1.135, 1.1.1.187)
  GDP-6-deoxy-D-mannose + NADP+ <=> GDP-4-dehydro-6-deoxy-D-mannose + NADPH + H+ (R03399, EC 1.1.1.187, 1.1.1.281)
  (9S,13S,15Z)-12-Oxo-10,11-dihydrophyto-15-enoate + NADP+ <=> (9S,13S,15Z)-12-Oxophyto-10,15-dienoate + NADPH + H+ (R03401, EC 1.3.1.42)
  Androstenediol + NADP+ <=> Dehydroepiandrosterone + NADPH + H+ (R03407, EC 1.1.1.51)
  Dehydroepiandrosterone + H+ + Oxygen + NADPH <=> 16alpha-Hydroxydehydroepiandrosterone + NADP+ + H2O (R03408, EC 1.14.14.1, 1.14.14.-)
  4-Hydroxy-2-quinolinecarboxylic acid + Oxygen + NADPH + H+ <=> 7,8-Dihydro-7,8-dihydroxykynurenate + NADP+ (R03440, EC 1.14.99.2)
  N-Acetyl-L-glutamate 5-semialdehyde + Orthophosphate + NADP+ <=> N-Acetyl-L-glutamate 5-phosphate + NADPH + H+ (R03443, EC 1.2.1.38)
  5-Amino-6-(5'-phospho-D-ribitylamino)uracil + NADP+ <=> 5-Amino-6-(5'-phosphoribosylamino)uracil + NADPH + H+ (R03458, EC 1.1.1.193)
  2,6-Dioxo-6-phenylhexanoate + NADP+ <=> 2-Hydroxy-6-oxo-6-phenylhexa-2,4-dienoate + NADPH + H+ (R03463, EC 1.3.1.40)
  3alpha,7alpha,12beta-Trihydroxy-5beta-cholanate + NADP+ <=> 3alpha,7alpha-Dihydroxy-12-oxo-5beta-cholanate + NADPH + H+ (R03495, EC 1.1.1.238)
  D-Pinitol + NADP+ <=> 2D-5-O-Methyl-2,3,5/4,6-pentahydroxycyclohexanone + NADPH + H+ (R03498, EC 1.1.1.142)
  Prostaglandin I2 + NADP+ <=> (5Z,13E)-6,9alpha-Epoxy-11alpha-hydroxy-15-oxoprosta-5,13-dienoate + NADPH + H+ (R03520, EC 1.1.1.231)
  Butanal + NADPH + H+ <=> 1-Butanol + NADP+ (R03545, EC 1.1.1.-)
  Secondary alcohol + NADP+ <=> Ketone + NADPH + H+ (R03557, EC 1.1.1.184)
  Toluene + Oxygen + NADPH + H+ <=> 3-Cresol + NADP+ + H2O (R03562, EC 1.14.13.-)
  3-Cresol + Oxygen + NADPH + H+ <=> 2,3-Dihydroxytoluene + NADP+ + H2O (R03566, EC 1.14.13.7)
  4-Cresol + Oxygen + NADPH + H+ <=> 4-Methylcatechol + NADP+ + H2O (R03568, EC 1.14.13.7)
  Allyl alcohol + NADP+ <=> Acrolein + NADPH + H+ (R03572, EC 1.1.1.54)
  Geraniol + NADP+ <=> Geranial + NADPH + H+ (R03581, EC 1.1.1.183)
  Indan-1-ol + NADP+ <=> Indanone + NADPH + H+ (R03583, EC 1.1.1.112)
  L-Glycol + NADP+ <=> 2-Hydroxycarbonyl compound + NADPH + H+ (R03585, EC 1.1.1.185)
  L-Xylose + NADP+ <=> L-Xylono-1,4-lactone + NADPH + H+ (R03586, EC 1.1.1.113)
  Morphine + NADP+ <=> Morphinone + NADPH + H+ (R03592, EC 1.1.1.218, 1.1.1.247)
  Hydrogen selenide + 3 NADP+ + 3 H2O <=> Selenite + 3 NADPH + 5 H+ (R03596, EC 1.8.1.9)
  Leucocyanidin + NADP+ <=> Taxifolin + NADPH + H+ (R03636, EC 1.1.1.219)
  Taxifolin + Oxygen + NADPH + H+ <=> 2,3-Dihydrogossypetin + NADP+ + H2O (R03638, EC 1.14.13.19)
  Coformycin + NADP+ <=> 8-Oxocoformycin + NADPH + H+ (R03667, EC 1.1.1.235)
  Lanosterol + NADPH + H+ <=> 24,25-Dihydrolanosterol + NADP+ (R03689, EC 1.3.1.72)
  Albendazole + Oxygen + NADPH + H+ <=> Albendazole S-oxide + NADP+ + H2O (R03712, EC 1.14.13.32)
  11beta,21-Dihydroxy-3,20-oxo-5beta-pregnan-18-al + NADP+ <=> Aldosterone + NADPH + H+ (R03713, EC 1.3.1.3)
  Chlordecone alcohol + NADP+ <=> Chlordecone + NADPH + H+ (R03716, EC 1.1.1.225)
  Octadecanal + Oxygen + 2 NADPH + 2 H+ <=> Heptadecane + Formate + H2O + 2 NADP+ (R03728, EC 4.1.99.5)
  7beta-Hydroxysteroid + NADP+ <=> 7-Oxosteroid + NADPH + H+ (R03753, EC 1.1.1.201)
  23,24-Dihydrocucurbitacin B + NADP+ <=> Cucurbitacin B + NADPH + H+ (R03764, EC 1.3.1.5)
  Octanoyl-CoA + NADP+ <=> trans-Oct-2-enoyl-CoA + NADPH + H+ (R03776, EC 1.3.1.38, 1.3.1.8)
  Trypanothione + NADP+ <=> Trypanothione disulfide + NADPH + H+ (R03821, EC 1.8.1.12)
  (2S)-Flavan-4-ol + NADP+ <=> (2S)-Flavanone + NADPH + H+ (R03827, EC 1.1.1.234)
  Chlorophyllide + NADP+ <=> Protochlorophyllide + NADPH + H+ (R03845, EC 1.3.1.33)
  Corticosterone + NADP+ <=> 11-Dehydrocorticosterone + NADPH + H+ (R03848, EC 1.1.1.146)
  11beta,21-Dihydroxy-5beta-pregnane-3,20-dione + NADP+ <=> Corticosterone + NADPH + H+ (R03850, EC 1.3.1.3)
  Lauroyl-CoA + NADP+ <=> 2-trans-Dodecenoyl-CoA + NADPH + H+ (R03856, EC 1.3.1.38, 1.3.1.8)
  (19E)-Geissoschizine + NADP+ <=> 4,21-Dehydrogeissoschizine + NADPH (R03860, EC 1.3.1.36)
  Leukotriene B4 + NADP+ <=> 12-Keto-leukotriene B4 + H+ + NADPH (R03864, EC 1.3.1.48)
  UDP-L-rhamnose + NADP+ <=> UDP-4-dehydro-6-deoxy-D-glucose + NADPH + H+ (R03879, EC 1.1.1.-)
  1,2-Dihydrosantonin + NADP+ <=> alpha-Santonin + NADPH + H+ (R03883, EC 1.3.1.47)
  beta-Nitropropanoate + NADP+ <=> 3-Nitroacrylate + NADPH + H+ (R03900, EC 1.3.1.16)
  Protein dithiol + NADP+ <=> Protein disulfide + NADPH + H+ (R03914, EC 1.8.1.8)
  Sinapyl alcohol + NADP+ <=> Sinapoyl aldehyde + NADPH + H+ (R03918, EC 1.1.1.195)
  3-Methyloxindole + NADP+ <=> 3-Methyleneoxindole + NADPH + H+ (R03930, EC 1.3.1.17)
  2'-Hydroxydihydrodaidzein + NADP+ <=> 2'-Hydroxydaidzein + NADPH + H+ (R03962, EC 1.3.1.51)
  Pentachlorophenol + Oxygen + NADPH + H+ <=> Chloranil + Cl- + NADP+ + H2O (R03982, EC 1.14.13.50)
  Tetradecanoyl-CoA + NADP+ <=> trans-Tetradec-2-enoyl-CoA + NADPH + H+ (R03989, EC 1.3.1.38, 1.3.1.8)
  2,4-Dichlorophenol + Oxygen + NADPH + H+ <=> 3,5-Dichlorocatechol + NADP+ + H2O (R03997, EC 1.14.13.20)
  Anthraniloyl-CoA + Oxygen + 2 NADPH + 2 H+ <=> 2-Amino-5-oxocyclohex-1-enecarbonyl-CoA + H2O + 2 NADP+ (R03999, EC 1.14.13.40)
  2-Acetamidofluorene + NADP+ + H2O <=> N-Hydroxy-2-acetamidofluorene + NADPH + H+ (R04047, EC 1.7.1.12)
  (+/-)-trans-Acenaphthene-1,2-diol + 2 NADP+ <=> Acenaphthenequinone + 2 NADPH + 2 H+ (R04059, EC 1.10.1.1)
  Anhydrotetracycline + Oxygen + NADPH + H+ <=> 5a,11a-Dehydrotetracycline + NADP+ + H2O (R04060, EC 1.14.13.38)
  3alpha-Hydroxyglycyrrhetinate + NADP+ <=> 3-Oxoglycyrrhetinate + NADPH + H+ (R04099, EC 1.1.1.230)
  Ethyl (R)-3-hydroxyhexanoate + NADP+ <=> Ethyl 3-oxohexanoate + NADPH + H+ (R04105, EC 1.1.1.279)
